Upf2 (MGI:MGI:2449307)
GO-CAM causal activity model. Organism: Mus musculus.

Annotated activities:
- Upf2 acts causally upstream of or within response to unfolded protein [sequence orthology: GO_REF:0000008]
- Upf2 acts causally upstream of or within liver development [mutant phenotype: PMID 20657840]
- Upf2 acts causally upstream of or within animal organ regeneration [mutant phenotype: PMID 20657840]
Other statements:
- Upf2 (located in cytoplasm) [sequence orthology: GO_REF:0000008]
- Upf2 (located in perinuclear region of cytoplasm) [sequence orthology: GO_REF:0000008]